Organism: Bacillus cereus (strain 03BB102)

Sub-pathway: menaquinol from 1,4-dihydroxy-2-naphthoate
Step 2 of 2: Demethylmenaquinone methyltransferase, gene menG (BCA_1572), UniProt C1EN10, EC 2.1.1.163
  a 2-demethylmenaquinol + S-adenosyl-L-methionine = a menaquinol + S-adenosyl-L-homocysteine + H(+) [RHEA:42640]
  Function: Methyltransferase required for the conversion of demethylmenaquinol (DMKH2) to menaquinol (MKH2).
  Evidence for the pathway: by sequence model

Pathway: menaquinone biosynthesis (quinol/quinone metabolism) in Bacillus cereus (strain 03BB102).
